TRNA-queuosine biosynthesis in Burkholderia pseudomallei (strain 668)

Class: tRNA modification

Member: S-adenosylmethionine:tRNA ribosyltransferase-isomerase, gene queA (BURPS668_3326), UniProt A3NDB6, EC 2.4.99.17
  7-aminomethyl-7-carbaguanosine(34) in tRNA + S-adenosyl-L-methionine = epoxyqueuosine(34) in tRNA + adenine + L-methionine + 2 H(+) [RHEA:32155]
  Location: Cytoplasm
  Evidence for the pathway: by sequence model
Member: NADPH-dependent 7-cyano-7-deazaguanine reductase, gene queF (BURPS668_0661), UniProt A3N5U2, EC 1.7.1.13
  7-aminomethyl-7-carbaguanine + 2 NADP(+) = 7-cyano-7-carbaguanine + 2 NADPH + 3 H(+) [RHEA:13409]
  Location: Cytoplasm
  Function: Catalyzes the NADPH-dependent reduction of 7-cyano-7-deazaguanine (preQ0) to 7-aminomethyl-7-deazaguanine (preQ1).
  Evidence for the pathway: by sequence model
